Operon: tyrTV-tpr
Species: Escherichia coli K-12 MG1655
Database: RegulonDB 14.5
Location: 1287087-1287622, reverse strand
Promoter sequences: the transcription start is the capital letter

Genes in order:
1. tyrT (b1231): tRNA-Tyr(GUA)
2. tyrV (b1230): tRNA-Tyr(GUA)
3. tpr (b1229): protamine-like protein

Transcription units:
- tyrV, tpr, from promoter tyrVp; ends at a mapped terminator. Unrated evidence.
- tyrT, tyrV, tpr, from promoter tyrTp (sigma70), start -43 from tyrT, sequence cagttcatttttctcaacgtaacactttacagcggcgcgtcatttgatatgatgcgccccGcttcccgataagggagcagg; activated by Fis; repressed by ppGpp; ends at a mapped terminator. Strong evidence, PMID 12000793.
